SLC6A3 (Homo sapiens): relations recorded in PathBank
Pathway Commons derived these pairs by rule from the database's reactions. Any PMIDs belong to those reactions, and may not test the pair.

SLC6A3 catalyses a step that follows the step catalysed by ATP1A1 [PMID 2430951, 2477373, 2559024, 2838329, 8798450, 8833915 and 14 more]; ATP1A2 [PMID 2430951, 2477373, 2559024, 2838329, 8798450, 8833915 and 14 more]; ATP1A3 [PMID 2430951, 2477373, 2559024, 2838329, 8798450, 8833915 and 14 more]; ATP1A4 [PMID 2430951, 2477373, 2559024, 2838329, 8798450, 8833915 and 14 more]; ATP1B1 [PMID 2430951, 2477373, 2559024, 2838329, 8798450, 8833915 and 14 more]; ATP1B2 [PMID 2430951, 2477373, 2559024, 2838329, 8798450, 8833915 and 14 more]; ATP1B3 [PMID 2430951, 2477373, 2559024, 2838329, 8798450, 8833915 and 14 more]; ATP1B4 [PMID 8833915, 9159180, 10456317, 12719981]; FXYD2 [PMID 2430951, 2477373, 2559024, 2838329, 8798450, 8918259 and 10 more]; HCN4; SLC28A1; SLC28A2 [PMID 12719981, 12856181]; SLC28A3 [PMID 12719981, 12856181]; SLC29A1; SLC4A4 [PMID 9235899, 9651366, 10347222, 10362779, 10545938, 10889531 and 6 more].
SLC6A3 catalyses a step that precedes the step catalysed by SLC5A5 [PMID 1372904, 2490366, 7537337, 7789985, 8063771, 8559252 and 9 more].